# Aerococcus urinae infection
KEGG disease H01041
Category: Bacterial infectious disease

Aerococcus urinae is a rare pathogen that belongs to a gram-positive coccus. Most infections are mild, but fatal infections such as endocarditis and septicemia/urosepsis have also been described.

## Pathogens
- Aerococcus urinae

## Classification
- Genome-based classification of infectious diseases > Bacterial infections > Infections caused by Gram-positive bacteria

## References
- Zhang Q et al. Aerococcus urinae in urinary tract infections. J Clin Microbiol 38:1703-5 (2000) doi:10.1128/JCM.38.4.1703-1705.2000
- de Jong MF et al. Aerococcus urinae: severe and fatal bloodstream infections and endocarditis. J Clin Microbiol 48:3445-7 (2010) doi:10.1128/JCM.00835-10
- Schuur PM et al. Three cases of serious infection caused by Aerococcus urinae. Eur J Clin Microbiol Infect Dis 18:368-71 (1999) doi:10.1007/PL00015022
